# ferredoxin like protein
KEGG ortholog K03855
Symbol: fixX

[Functional classification]
- KEGG Orthology (KO) > Not Included in Pathway or Brite > Unclassified: metabolism > Energy metabolism

[Genes in model organisms]
- Escherichia coli K-12 MG1655: fixX, ydiT

[Cross-references]
- COG: COG2440

[References]
- Sperotto RA et al. The electron transfer flavoprotein fixABCX gene products from Azospirillum brasilense show a NifA-dependent promoter regulation. Curr Microbiol 49:267-73 (2004) PMID:15386115
